Curated chemical-gene interactions, Comparative Toxicogenomics Database
Organism: Homo sapiens

Interactions in context:
- the compound inhibits the reaction [Gabapentin binds to and results in increased activity of [GABBR1 protein alternative form binds to GABBR2 protein]] (PMID 11125035)

Compound: CGP 71872 (MeSH C104980)
